BPIFB3 (chromosome 20 open reading frame 185)
Signalling relations curated in SPIKE. Organism: Homo sapiens.

Interacts with: STAT1 (Y2H) [PMID 17145710, 17353931]